Pathway figure: The plausible biosynthetic pathway for Lys-derived alkaloid
Paper: The Energetic Viability of Δ1-Piperideine Dimerization in Lysine-derived Alkaloid Biosynthesis. Hajime Sato, et al. Metabolites. 2018 Sep;8(3):48. PMC6161264, Scheme 1
Candidate Homo sapiens genes, from OCR of the figure and alias matching: LUM

Caption: The plausible biosynthetic pathway for Lys-derived alkaloid. Both quinolizidine alkaloids and piperidine alkaloids are synthesized from L-Lys. Piperideine dimer is the common intermediate for both biosynthetic pathways.
